3-deoxy-D-manno-octulosonate biosynthesis in Actinobacillus pleuropneumoniae (Haemophilus pleuropneumoniae)

Class: Carbohydrate biosynthesis

Sub-pathway: 3-deoxy-D-manno-octulosonate from D-ribulose 5-phosphate
Step 2 of 3: 2-dehydro-3-deoxyphosphooctonate aldolase, gene kdsA, UniProt O68662, EC 2.5.1.55
  D-arabinose 5-phosphate + phosphoenolpyruvate + H2O = 3-deoxy-alpha-D-manno-2-octulosonate-8-phosphate + phosphate [RHEA:14053]
  Location: Cytoplasm
